A biochemical reaction

[Equation]
Quinolinate + 2 H2O + Orthophosphate <=> Iminoaspartate + Glycerone phosphate

[Compounds]
H2O (C00001, H2O)
Orthophosphate (C00009, H3PO4)
Glycerone phosphate (C00111, C3H7O6P)
Quinolinate (C03722, C7H5NO4)
Iminoaspartate (C05840, C4H5NO4)

[Substrate-product pairs]
Quinolinate / Iminoaspartate (RC01119)

[Pathways]
Nicotinate and nicotinamide metabolism (map00760)
Metabolic pathways (map01100)
Biosynthesis of cofactors (map01240)

[Modules]
NAD biosynthesis, aspartate => quinolinate => NAD (M00115)

Name of this reaction: glycerone phosphate:iminosuccinate alkyltransferase (cyclizing)
KEGG reaction R04292

[Enzymes]
quinolinate synthase (EC 2.5.1.72)

[Orthologs]
quinolinate synthase (nadA, K03517): Arabidopsis QS; E. coli nadA

[Cross-references]
RHEA: 25891
